MNXR183799: reaction in the MetaNetX namespace

Reaction: L-alanyl-SfmA (MNXM1091425) + diphosphate (MNXM11) + AMP (MNXM728294) = L-alanine (MNXM1105732) + ATP (MNXM3) + ACP (MNXM740696)
Not balanced or not checked.
EC numbers: 6.2.1.-

The same reaction in each source database:
- ModelSEED rxn41003: ATP + L-Alanine + ACP = PPi + AMP + L-alanyl-SfmA
